siponimod
organism not stated, Comparative Toxicogenomics Database, MeSH C578989

Siponimod affects the activity of protein:
- S1PR1, S1PR5 (PMID 29556671)

Interactions in context:
- siponimod inhibits the reaction [sphingosine 1-phosphate results in increased activity of S1PR1 protein] (PMID 29556671)
- siponimod inhibits the reaction [sphingosine 1-phosphate results in increased activity of S1PR5 protein] (PMID 29556671)
